xestospongin D
Mus musculus, Comparative Toxicogenomics Database, MeSH C108642

Effects on cell and tissue processes:
- xestospongin D affects calcium-mediated signaling, in Testis, Arteries, Muscle, Smooth, Vascular (PMID 22331418)
